ABCB4
Organism: Homo sapiens
Identifier: P21439
Protein name: Phosphatidylcholine translocator ABCB4

Regulation collected from pathway and interaction resources:
NR1H4 (Bile acid receptor) induces transcription of ABCB4 [GEREDB, KEGG, NTNU.Curated, SIGNOR, TRRUST, DoRothEA confidence A; PMID 14527955, 20422497]
PPARA (Peroxisome proliferator-activated receptor alpha) induces transcription of ABCB4 [GEREDB, NTNU.Curated; PMID 12381268, 24122873]
Small molecules without a cited paper, each acts on ABCB4: 13342, 5291, 5746, 5978 [CancerDrugsDB]
Binding partners, no direction known: BFAR [KEGG]

Intercellular roles and location: cell surface, intracellular, plasma membrane, receptor, transmembrane, transporter